Silybin
Oncorhynchus mykiss, Comparative Toxicogenomics Database, MeSH D000077385

Interactions in context:
- [Cimetidine co-treated with Silybin] inhibits the reaction [Acetaminophen results in increased activity of GPT protein] (PMID 19267363)
- Silybin inhibits the reaction [Acetaminophen results in increased activity of GPT protein] (PMID 19267363)

Effects on cell and tissue processes:
- [Silybin co-treated with Cimetidine] inhibits the reaction [Acetaminophen results in increased L-aspartate:2-oxoglutarate aminotransferase activity], in Serum (PMID 19267363)
- Silybin inhibits the reaction [Acetaminophen results in increased L-aspartate:2-oxoglutarate aminotransferase activity], in Serum (PMID 19267363)
- [Silybin co-treated with Cimetidine] inhibits the reaction [Acetaminophen results in increased leukocyte migration involved in inflammatory response], in Liver (PMID 19267363)
- Silybin inhibits the reaction [Acetaminophen results in increased leukocyte migration involved in inflammatory response], in Liver (PMID 19267363)
- [Silybin co-treated with Acetaminophen] results in increased lipoprotein biosynthetic process, in Serum (PMID 19267363)
- [Silybin co-treated with Cimetidine] inhibits the reaction [Acetaminophen results in increased lipoprotein biosynthetic process], in Serum (PMID 19267363)
- [Silybin co-treated with Cimetidine] inhibits the reaction [Acetaminophen results in increased necrotic cell death], in Liver (PMID 19267363)
- Silybin inhibits the reaction [Acetaminophen results in increased necrotic cell death], in Liver (PMID 19267363)
